Curated chemical-gene interactions, Comparative Toxicogenomics Database
Organism: Mus musculus

Interactions in context:
- the compound inhibits the reaction [sodium arsenite results in increased expression of KRT18 mRNA] (PMID 17340120)

Compound: S-ethyl-N-acetyl-cysteine (MeSH C110991)
